MNXR175925: RXN-11127.c

Reaction: (6R)-10-formyltetrahydrofolate + N(5)-hydroxy-L-ornithine = (6S)-5,6,7,8-tetrahydrofolate + N5-formyl-N5-hydroxy-L-ornithine
Mass and charge balanced.

The same reaction in each source database:
- ModelSEED rxn21418 (RXN-11127.c): 10-Formyltetrahydrofolate + N5-hydroxy-L-ornithine = Tetrahydrofolate + N5-formyl-N5-hydroxy-L-ornithine
